Reaction class: C4a-C6a:C1b+*-*+O6a:O4a-O6a
KEGG reaction class RC02543 (atom-type changes at the reaction centre, the different atoms and the matched atoms)

Substrate-product pairs
* Formate / Octadecanal

Reactions
* Octadecanal + Oxygen + 2 NADPH + 2 H+ <=> Heptadecane + Formate + H2O + 2 NADP+ (R03728)
